Curated chemical-gene interactions, Comparative Toxicogenomics Database
Organism: Homo sapiens

The compound results in increased expression of protein:
- BAK1, VDAC1 (PMID 34375656)
- BAX, CASP3 (PMID 15922390)
- PTGS2 (PMID 17579088)

The compound results in increased expression of mRNA:
- CXCL8, HAS1, IL1B, PTGS2 (PMID 17579088)
- CYP19A1 (PMID 15894134)

The compound results in decreased expression of protein:
- ACTB, CASP3 (PMID 34375656)
- BCL2 (PMID 15922390)

The compound results in increased activity of protein:
- CYP19A1 (PMID 15894134)

The compound affects the expression of mRNA:
- MALAT1 (PMID 34375656)

Interactions in context:
- the compound inhibits the reaction [Nitroprusside results in increased activity of CHUK protein] (PMID 17067557)
- the compound inhibits the reaction [Nitroprusside results in increased activity of IKBKB protein] (PMID 17067557)
- the compound inhibits the reaction [[Lipopolysaccharides co-treated with Tobacco Smoke Pollution analog] results in increased expression of IL1B mRNA] (PMID 25561937)
- [Lipopolysaccharides co-treated with the compound] affects the expression of IL1B mRNA (PMID 25561937)
- the compound promotes the reaction [Tetradecanoylphorbol Acetate results in increased phosphorylation of and results in increased activity of MAPK1 protein] (PMID 19969058)
- the compound results in increased phosphorylation of and results in increased activity of MAPK1 protein (PMID 17579088)
- the compound promotes the reaction [Tetradecanoylphorbol Acetate results in increased phosphorylation of and results in increased activity of MAPK3 protein] (PMID 19969058)
- the compound results in increased phosphorylation of and results in increased activity of MAPK3 protein (PMID 17579088)
- the compound inhibits the reaction [Tetradecanoylphorbol Acetate results in increased expression of and results in increased activity of MMP9 protein] (PMID 19969058)
- the compound inhibits the reaction [Lipopolysaccharides results in increased localization of and results in increased activity of NFKB1 protein] (PMID 15529353)
- the compound inhibits the reaction [Lipopolysaccharides results in increased localization of NFKB1 protein] (PMID 18507870)
- the compound inhibits the reaction [Nitroprusside results in increased localization of NFKB1 protein] (PMID 18507870)
- pyrazolanthrone inhibits the reaction [the compound inhibits the reaction [Lipopolysaccharides results in increased localization of NFKB1 protein]] (PMID 18507870)
- pyrazolanthrone inhibits the reaction [the compound inhibits the reaction [Nitroprusside results in increased localization of NFKB1 protein]] (PMID 18507870)
- the compound inhibits the reaction [Lipopolysaccharides results in increased phosphorylation of NFKBIA protein] (PMID 15529353, 18507870)
- the compound inhibits the reaction [Nitroprusside results in increased phosphorylation of NFKBIA protein] (PMID 18507870)
- pyrazolanthrone inhibits the reaction [the compound inhibits the reaction [Lipopolysaccharides results in increased phosphorylation of NFKBIA protein]] (PMID 18507870)
- the compound inhibits the reaction [[Lipopolysaccharides results in increased expression of NOS2 protein] which results in increased chemical synthesis of Nitric Oxide] (PMID 15529353)
- the compound inhibits the reaction [[Nitroprusside results in increased expression of NOS2 protein] which results in increased chemical synthesis of Nitric Oxide] (PMID 17067557)
- the compound inhibits the reaction [[Lipopolysaccharides results in increased expression of PTGS2 protein] which results in increased chemical synthesis of Dinoprostone] (PMID 15529353)
- the compound inhibits the reaction [[Nitroprusside results in increased expression of PTGS2 protein] which results in increased chemical synthesis of Dinoprostone] (PMID 17067557)
- the compound inhibits the reaction [Lipopolysaccharides results in increased localization of RELA protein] (PMID 18507870)
- the compound inhibits the reaction [Nitroprusside results in increased localization of RELA protein] (PMID 18507870)
- the compound inhibits the reaction [Tetradecanoylphorbol Acetate results in increased expression of RELA protein] (PMID 19969058)
- pyrazolanthrone inhibits the reaction [the compound inhibits the reaction [Lipopolysaccharides results in increased localization of RELA protein]] (PMID 18507870)
- pyrazolanthrone inhibits the reaction [the compound inhibits the reaction [Nitroprusside results in increased localization of RELA protein]] (PMID 18507870)
- [Lipopolysaccharides co-treated with the compound] affects the expression of SIRT1 mRNA (PMID 25561937)

Effects on cell and tissue processes:
- the compound results in increased apoptotic process, in Brain, Cell Line, Tumor (PMID 34375656)
- the compound results in decreased cellular metabolic process, in Brain, Cell Line, Tumor (PMID 34375656)
- the compound results in decreased cellular metabolic process, in Blood Cells (PMID 34375656)
- [Temozolomide co-treated with the compound] results in decreased cellular metabolic process, in Brain, Cell Line, Tumor (PMID 34375656)
- the compound results in increased necrotic cell death, in Brain, Cell Line, Tumor (PMID 34375656)

Compound: Bee Venoms (MeSH D001514)
